Pathway figure: Investigation of proteins important for microcirculation using in vivo microdialysis after glucose provocation: a proteomic study
Paper: Investigation of proteins important for microcirculation using in vivo microdialysis after glucose provocation: a proteomic study. Alexandra Högstedt, et al. Sci Rep. 2021;11:19093. PMC8476624, F5
Candidate Homo sapiens genes, from OCR of the figure and alias matching: AGT, HPX, A1BG, HBB, ORM1, KNG1, LRG1, SERPINA1, CP, HBA1, ORM2, ALB, AHSG, HP, TF, APOA2, ATRN, TTR, APOH, AZGP1, AFM, AMBP, RBP4, CENPF, C1RL, BTD, PGLYRP2

Caption: Pathway analysis of proteins associated with vascular actions of the proteins most important for the separation between the time periods in all compartments (intracutaneous, subcutaneous and intravenous) using the STRING database. Vascular pathways highlighted: red = vasodilation, blue = regulation of cellular response to insulin stimulus, green = regulation of blood vessel diameter, yellow = positive regulation of nitric oxide biosynthetic process. PPI enrichment was < 1.0E−16. Proteins involved in vascular pathways: AGT = Angiotensinogen, KNG = Kininogen-1, AHSG = Alpha-2-HS-glycoprotein, HBB = Hemoglobin subunit beta.
